Pathway figure: Exophers and transmitophagy
Paper: Transmitophagy in the heart: An overview of molecular mechanisms and implications for pathophysiology. Joshua Kramer, et al. Acta Pharm Sin B. 2026 Jan;16(1). PMC12828082, F3
Candidate Homo sapiens genes, from OCR of the figure and alias matching: EGF, HDAC6, MERTK, OPA1

Caption: Exophers and transmitophagy. In C. elegans neurons, oxidative stress or proteasomal inhibition triggers the formation of exophers that encapsulate damaged mitochondria and protein aggregates, which are ejected and cleared by glial cells. This process involves intermediate filaments and autophagy adaptor p62 (SQST-1), with HDAC6 and FTT-2 modulating exopher production, and CED-1, CED-6 and CED-7 modulating exopher clearance. Fasting also induces exophers through pathways involving lipid synthesis, FGF/RAS/MAPK and EGF/RAS/MAPK signaling. In mammalian cardiomyocytes, mitochondrial dysfunction leads to exopher formation with mitochondria exhibiting decreased Opa1, Fis1 and Cytc. Exophers exhibit PS exposure on the membrane for recognition by MerTK receptors on macrophages. Figure generated in BioRender
